CDK2
Type: protein
Organism: Homo sapiens
Identifier: P24941
Protein name: Cyclin-dependent kinase 2

Curated causal relations that act on it:
- PTP4A1 (Protein tyrosine phosphatase type IVA 1) up-regulates CDK2 (indirect).
  Evidence (PMID 14643450; Homo sapiens): Cells overexpressing either prl-1 or prl-2 exhibited enhanced cyclin-dependent kinase 2 (cdk2) activity and significantly lower p21cip1/waf1 protein levels
- CCNE1 (G1/S-specific cyclin-E1) up-regulates CDK2 by binding.
  Evidence (PMID 23437375; Homo sapiens): Our results suggest that ad-induced cyclin e activates cdk2 that targets the transcriptional repressor prb/cyclin e activates the cdk2 kinase necessary for the actual initiation of dna replication
- CCNO (Cyclin-O) up-regulates the activity of CDK2 by binding.
  Evidence (PMID 25364462; Homo sapiens, HEK-293 cell): Phosphorylation of cyclin O, a novel cyclin family protein containing a cyclin-like domain, is involved in the activation of cyclin-dependent kinase 2 This activity was reduced in cells overexpressing cyclin O, in which the 81st serine had been replaced with alanine (S81A). These results suggest that cyclin O is a novel cyclin family protein that regulates CDK2 kinase activity, which is mediated by the phosphorylation of the 81st serine residue of cyclin O
- CDC25A (M-phase inducer phosphatase 1) up-regulates CDK2 by dephosphorylation at Thr14 (VEKIGEGtYGVVYKA).
  Evidence (PMID 22263797; Homo sapiens): Cell division cycle 25 a (cdc25a), a dual-specificity protein phosphatase, is one of the most crucial cell cycle regulators, which removes the inhibitory phosphorylation in cyclin-dependent kinases (cdks), such as cdk2, cdk4, and cdk6, and positively regulates the activities of cdks that lead to cell cycle progression.
  Evidence (PMID 12411508; Homo sapiens): Cell division cycle 25 a (cdc25a), a dual-specificity protein phosphatase, is one of the most crucial cell cycle regulators, which removes the inhibitory phosphorylation in cyclin-dependent kinases (cdks), such as cdk2, cdk4, and cdk6, and positively regulates the activities of cdks that lead to cell cycle progression.
- CDC25A (M-phase inducer phosphatase 1) up-regulates the activity of CDK2 by dephosphorylation at Thr14 (VEKIGEGtYGVVYKA), Tyr15 (EKIGEGTyGVVYKAR).
  Evidence (PMID 11154267; Homo sapiens, MCF-7 cell): Expression of Cdc25A mRNA and protein was induced by E(2) in control and p16(INK4a)-expressing MCF-7 cells; however, functional activity of Cdc25A was inhibited in cells expressing p16(INK4a). Inhibition of Cdc25A activity in p16(INK4a)-expressing cells was associated with depressed Cdk2 activity
  Evidence (PMID 10454565; Homo sapiens): The phosphatase activity of Cdc25A is necessary for Cdk2 activation, most likely due to dephosphorylation on Tyr-15 and Thr-14 of Cdk2.
- CDC25B (M-phase inducer phosphatase 2) up-regulates the activity of CDK2 by dephosphorylation.
  Evidence (PMID 26474275; Homo sapiens): CDC25B is also able to dephosphorylate and activate CDK2-Cyclin A and CDK2-Cyclin E complexes [ xref – xref ].
- PTP4A2 (Protein tyrosine phosphatase type IVA 2) up-regulates CDK2 by dephosphorylation.
  Evidence (PMID 14643450; Homo sapiens): Cells overexpressing prl-2 exhibited enhanced cyclin-dependent kinase 2 (cdk2) activity
- AKT (protein family: AKT1, AKT2, AKT3) up-regulates CDK2 by phosphorylation at Thr39 (LKKIRLDtETEGVPS).
  Evidence (PMID 18354084; Homo sapiens): Akt phosphorylates cdk2 at threonine 39 residue both in vitro and in vivo. Although cdk2 threonine 39 phosphorylation mediated by akt enhances cyclin-a binding, it is dispensable for its basal binding and the kinase activity.
- AKT1 (RAC-alpha serine/threonine-protein kinase) up-regulates CDK2 by phosphorylation at Thr39 (LKKIRLDtETEGVPS).
  Evidence (PMID 18354084; Homo sapiens): Akt phosphorylates cdk2 at threonine 39 residue both in vitro and in vivo. Although cdk2 threonine 39 phosphorylation mediated by akt enhances cyclin-a binding, it is dispensable for its basal binding and the kinase activity.
- CAK complex (complex: CDK7, CCNH, MNAT1) up-regulates the activity of CDK2 by phosphorylation at Thr160 (GVPVRTYtHEVVTLW).
  Evidence (PMID 10085115; in vitro): Phosphorylation of monomeric human CDK2 by CAK1 is more efficient than phosphorylation of the binary CDK2-cyclin A complex. Phosphorylated CDK2 exhibits histone H1 kinase activity corresponding to approximately 0.3% of that observed with the fully activated phosphorylated CDK2-cyclin A complex. Fluorescence measurements have shown that Thr160 phosphorylation increases the affinity of CDK2 for both histone substrate and ATP and decreases its affinity for ADP.
- CDK2 (Cyclin-dependent kinase 2) up-regulates CDK2 by phosphorylation at Thr160 (GVPVRTYtHEVVTLW).
  Evidence (PMID 17361108; Homo sapiens): Our results demonstrate that cdk2 is capable of autophosphorylation at thr160.
- CDK20 (Cyclin-dependent kinase 20) up-regulates CDK2 by phosphorylation at Thr160 (GVPVRTYtHEVVTLW).
  Evidence (PMID 14597612; Homo sapiens): P42 is essential for the phosphorylation of thr-160 and activation of cdk2.
- CDK7 (Cyclin-dependent kinase 7) up-regulates the activity of CDK2 by phosphorylation at Thr160 (GVPVRTYtHEVVTLW).
  Evidence (PMID 10085115; in vitro): Phosphorylation of monomeric human CDK2 by CAK1 is more efficient than phosphorylation of the binary CDK2-cyclin A complex. Phosphorylated CDK2 exhibits histone H1 kinase activity corresponding to approximately 0.3% of that observed with the fully activated phosphorylated CDK2-cyclin A complex. Fluorescence measurements have shown that Thr160 phosphorylation increases the affinity of CDK2 for both histone substrate and ATP and decreases its affinity for ADP.
- ERK1/2 (protein family: MAPK3, MAPK1) up-regulates CDK2 by phosphorylation at Thr160 (GVPVRTYtHEVVTLW); target in CyclinE/CDK2.
  Evidence (PMID 12359725; Homo sapiens): In addition to its role in stimulating cyclin d1 expression and nuclear translocation of cdk2, erk regulates thr-160 phosphorylation of cdk2-cyclin e.
- MAPK1 (Mitogen-activated protein kinase 1) up-regulates CDK2 by phosphorylation at Thr160 (GVPVRTYtHEVVTLW); target in CyclinE/CDK2.
  Evidence (PMID 12359725; Homo sapiens): In addition to its role in stimulating cyclin d1 expression and nuclear translocation of cdk2, erk regulates thr-160 phosphorylation of cdk2-cyclin e.
- CEP152 (Centrosomal protein of 152 kDa) up-regulates the activity of CDK2 by relocalization.
  Evidence (PMID 26297806; Homo sapiens, HeLa cell): Primary microcephaly (MCPH) associated proteins CDK5RAP2, CEP152, WDR62 and CEP63 colocalize at the centrosome. We found that they interact to promote centriole duplication and form a hierarchy in which each is required to localize another to the centrosome, with CDK5RAP2 at the apex, and CEP152, WDR62 and CEP63 at sequentially lower positions. MCPH proteins interact with distinct centriolar satellite proteins; CDK5RAP2 interacts with SPAG5 and CEP72, CEP152 with CEP131, WDR62 with MOONRAKER, and CEP63 with CEP90 and CCDC14. These satellite proteins localize their cognate MCPH interactors to centrosomes and also promote centriole duplication. Consistent with a role for satellites in microcephaly, homozygous mutations in one satellite gene, CEP90, may cause MCPH. The satellite proteins, with the exception of CCDC14, and MCPH proteins promote centriole duplication by recruiting CDK2 to the centrosome.
- CEP63 (Centrosomal protein of 63 kDa) up-regulates the activity of CDK2 by relocalization.
  Evidence (PMID 26297806; Homo sapiens, HeLa cell): Primary microcephaly (MCPH) associated proteins CDK5RAP2, CEP152, WDR62 and CEP63 colocalize at the centrosome. We found that they interact to promote centriole duplication and form a hierarchy in which each is required to localize another to the centrosome, with CDK5RAP2 at the apex, and CEP152, WDR62 and CEP63 at sequentially lower positions. MCPH proteins interact with distinct centriolar satellite proteins; CDK5RAP2 interacts with SPAG5 and CEP72, CEP152 with CEP131, WDR62 with MOONRAKER, and CEP63 with CEP90 and CCDC14. These satellite proteins localize their cognate MCPH interactors to centrosomes and also promote centriole duplication. Consistent with a role for satellites in microcephaly, homozygous mutations in one satellite gene, CEP90, may cause MCPH. The satellite proteins, with the exception of CCDC14, and MCPH proteins promote centriole duplication by recruiting CDK2 to the centrosome.
- SPDYA (Speedy protein A) up-regulates the activity of CDK2 by relocalization.
  Evidence (PMID 33015044; Homo sapiens, HEK-293 cell): Speedy/RINGO A, a noncanonical activator of CDK2, was recently identified as a key regulator for CDK2 recruitment to meiotic telomeres
- WDR62 (WD repeat-containing protein 62) up-regulates the activity of CDK2 by relocalization.
  Evidence (PMID 26297806; Homo sapiens, HeLa cell): Primary microcephaly (MCPH) associated proteins CDK5RAP2, CEP152, WDR62 and CEP63 colocalize at the centrosome. We found that they interact to promote centriole duplication and form a hierarchy in which each is required to localize another to the centrosome, with CDK5RAP2 at the apex, and CEP152, WDR62 and CEP63 at sequentially lower positions. MCPH proteins interact with distinct centriolar satellite proteins; CDK5RAP2 interacts with SPAG5 and CEP72, CEP152 with CEP131, WDR62 with MOONRAKER, and CEP63 with CEP90 and CCDC14. These satellite proteins localize their cognate MCPH interactors to centrosomes and also promote centriole duplication. Consistent with a role for satellites in microcephaly, homozygous mutations in one satellite gene, CEP90, may cause MCPH. The satellite proteins, with the exception of CCDC14, and MCPH proteins promote centriole duplication by recruiting CDK2 to the centrosome.
- TGFB1 (Transforming growth factor beta-1 proprotein) down-regulates CDK2 (indirect); target in CyclinE/CDK2.
  Evidence (PMID 10611320; Homo sapiens): Tgf-beta treatment resulted in the specific inactivation of cyclin cdk2 complexes caused by absence of the activating thr(160) phosphorylation on cdk2.
- CABLES1 (CDK5 and ABL1 enzyme substrate 1) down-regulates the activity of CDK2 by binding.
  Evidence (PMID 25361894; in vitro): Our study also showed that Cables1 increases the level of p21 and decreases the level of pRb, but does not affect the other cell cycle-related proteins we studied. Induction of apoptosis by Cables1, which occurs partially through inhibiting Cdk2 activity and upregulating p21, is prevented by Akt phosphorylation and 14-3-3 binding.
- CDK2AP1 (Cyclin-dependent kinase 2-associated protein 1) down-regulates the activity of CDK2 by binding.
  Evidence (PMID 22427660): The ubiquitously expressed CDK2AP1 protein is the only known specific inhibitor of CDK2, making it an important component of cell cycle regulation during G1-to-S phase transition.
- CDKN1A (Cyclin-dependent kinase inhibitor 1) down-regulates CDK2 by binding.
  Evidence (PMID 16982699; Homo sapiens, myoblast): Considering that akt1 phosphorylates p21, this dissociation likely results from phosphorylation of p21 and release of cdk2.
- CDKN1B (Cyclin-dependent kinase inhibitor 1B) down-regulates CDK2 by binding; target in CyclinE/CDK2.
  Evidence (PMID 17409098; Homo sapiens): P27, an important cell cycle regulator, blocks the g(1)/s transition in cells by binding and inhibiting cdk2/cyclin a and cdk2/cyclin e complexes (cdk2/e).
- CDKN2A (Cyclin-dependent kinase inhibitor 2A) down-regulates CDK2 by binding.
  Evidence (PMID 10022885; Homo sapiens): However, induction of p16(ink4a) also causes marked inhibition of cdk2 activity.
- 4-(2,6-dichlorobenzamido)-N-(piperidin-4-yl)-pyrazole-3-carboxamide (chemical) down-regulates the activity of CDK2 by chemical inhibition.
  Evidence (PMID 29901072; in vitro): AT7519, a pyrazole 3-carboxyamide compound, was developed by Astex and acts as an inhibitor of CDK1, CDK2, CDK4, CDK6 and CDK9.
  Evidence (PMID 22037378; in vitro): Our data set represents the most detailed comprehensive assessment of the reactivity of known and clinical kinase inhibitors across the kinome published to date.   The data also show that for at least 15 of the 27 kinases that are the primary, intended targets for the compounds tested and that are represented in the assay panel, selective inhibitors, as assessed by both absolute selectivity across the kinome and selectivity relative to the primary target, are among the 72 tested here.
- 4-(2,6-dichlorobenzamido)-N-(piperidin-4-yl)-pyrazole-3-carboxamide (chemical) down-regulates CDK2 by chemical inhibition.
  Evidence (Other; Homo sapiens; Selleck)
- 4-(2-methyl-3-propan-2-yl-4-imidazolyl)-N-(4-methylsulfonylphenyl)-2-pyrimidinamine (chemical) down-regulates CDK2 by chemical inhibition.
  Evidence (Other; Homo sapiens; Selleck)
- 4-[[5-amino-1-[(2,6-difluorophenyl)-oxomethyl]-1,2,4-triazol-3-yl]amino]benzenesulfonamide (chemical) down-regulates CDK2 by chemical inhibition.
  Evidence (Other; Homo sapiens; Selleck)
- 6-bromo-3-(1-methyl-4-pyrazolyl)-5-(3-piperidinyl)-7-pyrazolo[1,5-a]pyrimidinamine (chemical) down-regulates CDK2 by chemical inhibition.
  Evidence (Other; Homo sapiens; Selleck)
- BMS-265246 (chemical) down-regulates CDK2 by chemical inhibition.
  Evidence (Other; Homo sapiens; Selleck)
- Dinaciclib (chemical) down-regulates CDK2 by chemical inhibition.
  Evidence (Other; Homo sapiens; Selleck)
- N-(5-{[(5-tert-butyl-1,3-oxazol-2-yl)methyl]sulfanyl}-1,3-thiazol-2-yl)piperidine-4-carboxamide (chemical) down-regulates CDK2 by chemical inhibition.
  Evidence (Other; Homo sapiens; Selleck)
- N-(5-{[(5-tert-butyl-1,3-oxazol-2-yl)methyl]sulfanyl}-1,3-thiazol-2-yl)piperidine-4-carboxamide (chemical) down-regulates the activity of CDK2 by chemical inhibition.
  Evidence (PMID 22037378; in vitro): Our data set represents the most detailed comprehensive assessment of the reactivity of known and clinical kinase inhibitors across the kinome published to date.   The data also show that for at least 15 of the 27 kinases that are the primary, intended targets for the compounds tested and that are represented in the assay panel, selective inhibitors, as assessed by both absolute selectivity across the kinome and selectivity relative to the primary target, are among the 72 tested here.
- N-[6,6-dimethyl-5-[(1-methyl-4-piperidinyl)-oxomethyl]-1,4-dihydropyrrolo[3,4-c]pyrazol-3-yl]-3-methylbutanamide (chemical) down-regulates CDK2 by chemical inhibition.
  Evidence (Other; Homo sapiens; Selleck)
- PHA-848125 (chemical) down-regulates CDK2 by chemical inhibition.
  Evidence (Other; Homo sapiens; Selleck)
- R547 (chemical) down-regulates the activity of CDK2 by chemical inhibition.
  Evidence (PMID 22037378; in vitro): Our data set represents the most detailed comprehensive assessment of the reactivity of known and clinical kinase inhibitors across the kinome published to date.   The data also show that for at least 15 of the 27 kinases that are the primary, intended targets for the compounds tested and that are represented in the assay panel, selective inhibitors, as assessed by both absolute selectivity across the kinome and selectivity relative to the primary target, are among the 72 tested here.
- R547 (chemical) down-regulates CDK2 by chemical inhibition.
  Evidence (Other; Homo sapiens; Selleck)
- alvocidib (chemical) down-regulates CDK2 by chemical inhibition.
  Evidence (Other; Homo sapiens; Selleck)
- alvocidib (chemical) down-regulates the activity of CDK2 by chemical inhibition.
  Evidence (PMID 22037378; in vitro): Our data set represents the most detailed comprehensive assessment of the reactivity of known and clinical kinase inhibitors across the kinome published to date.   The data also show that for at least 15 of the 27 kinases that are the primary, intended targets for the compounds tested and that are represented in the assay panel, selective inhibitors, as assessed by both absolute selectivity across the kinome and selectivity relative to the primary target, are among the 72 tested here.
- alvocidib hydrochloride (chemical) down-regulates CDK2 by chemical inhibition.
  Evidence (Other; Homo sapiens; Selleck)
- seliciclib (chemical) down-regulates CDK2 by chemical inhibition.
  Evidence (Other; Homo sapiens; Selleck)
- CDKN3 (Cyclin-dependent kinase inhibitor 3) down-regulates the activity of CDK2 by dephosphorylation at Thr160 (GVPVRTYtHEVVTLW).
  Evidence (PMID 11463386; Homo sapiens): The CDK-interacting protein phosphatase KAP dephosphorylates phosphoThr-160 (pThr-160) of the CDK2 activation segment, the site of regulatory phosphorylation that is essential for kinase activity.
- PPM1A (Protein phosphatase 1A) down-regulates the activity of CDK2 by dephosphorylation.
  Evidence (PMID 10934208; in vitro): Moreover, purified recombinant PP2C alpha and PP2C beta 2 proteins efficiently dephosphorylated monomeric Cdk2/Cdk6 in vitro.
- PPM1B (Protein phosphatase 1B) down-regulates the activity of CDK2 by dephosphorylation.
  Evidence (PMID 20538721; Homo sapiens): CDK2 can be dephosphorylated and inactivated by protein phosphatase type 2C beta isoform long (PP2Cbetal), a unique phosphatase that was originally cloned from human liver.
- PTPRG (Receptor-type tyrosine-protein phosphatase gamma) down-regulates the activity of CDK2 by dephosphorylation at Tyr15 (EKIGEGTyGVVYKAR).
  Evidence (PMID 25624455; in vitro): PTPRG activation by the P1-WD peptide affected the tyrosine phosphorylation of several signaling molecules. Data analysis identified 31 molecules whose phosphorylation was modified in a statistically significant manner (Table I). inhibition of ABL1, BMX, BTK, DAB1, ITGB1, JAK2, KDR, KIT, LIMK1, MET, PDGFRB, SHC1, and VCL correlates with tyrosine dephosphorylation. In contrast, SRC inhibition correlates with hyperphosphorylation of the inhibitory Tyr530 residue and with dephosphorylation of the activatory Tyr419. Moreover, CDK2 and CTTN inhibition correlates with a hyperphosphorylation of the inhibitory Tyr15 and Tyr470, respectively. In contrast, a subgroup of 13 proteins, including BLNK, DOK2, ERBB2, GRIN2B, INSR, PDGFRA, PRKCD, PXN, STAT1, STAT2, STAT3, STAT5A, and ZAP70, appears to be activated by PTPRG activity.
- LYN (Tyrosine-protein kinase Lyn) down-regulates the activity of CDK2 by phosphorylation at Tyr15 (EKIGEGTyGVVYKAR).
  Evidence (PMID 8806683; Homo sapiens): We also show that Lyn phosphorylates Tyr15 of Cdk2 and that incubation of Lyn with Cdk2 results in inhibition of Cdk2 activity.
- WEE1 (Wee1-like protein kinase) down-regulates CDK2 by phosphorylation at Tyr15 (EKIGEGTyGVVYKAR).
  Evidence (PMID 11029659; Homo sapiens, HeLa cell): Identification and characterization of human wee1b, a new member of the wee1 family of cdk-inhibitory kinases.
- KLHL6 (Kelch-like protein 6) destabilizes CDK2 by polyubiquitination.
  Evidence (PMID 29720484; Homo sapiens, lymphocyte): We confirmed the formation of ubiquitin and CDK2 by different systems and further identified the E3 ligase KLHL6 as a mediator of the ubiquitination and degradation of CDK2.
- ARNT (Aryl hydrocarbon receptor nuclear translocator) represses the expression of CDK2 by transcriptional regulation (indirect).
  Evidence (PMID 21544813; Homo sapiens, Hep-G2 cell): Screening by quantitative reverse-transcription PCR and PCR arrays revealed that cyclin E1, CDK2, Fos and Jun were negatively regulated by ARNT, whereas CDKN1C, CNKN2A, CDKN2B, MAPK11 and MAPK14 were positively regulated in HCC
- LRRC4 (Leucine-rich repeat-containing protein 4) represses the expression of CDK2 by transcriptional regulation (indirect).
  Evidence (PMID 25526788; Homo sapiens, brain): LRRC4/NGL-2 can delay the cell cycle in late G1 by increasing the expression of cell cycle inhibitory molecules (p21, p27) and reducing the expression of cell cycle regulatory proteins (CyclinD1, CDK2, CyclinE, CDK4) via the inhibition of K-Ras/c-Raf/ERK/MAPK, PI-3K/AKT/NF- κB, p70S6/PKC and STAT3, and the upregulation of the JNK2/c-Jun/mp53 signaling pathway.